Drug Repurposing: The Mechanisms and Signaling Pathways of Anti-Cancer Effects of Anesthetics
Drug Repurposing: The Mechanisms and Signaling Pathways of Anti-Cancer Effects of Anesthetics. King-Chuen Wu, et al. Biomedicines. 2022 Jul;10(7):1589. PMC9312706, F2

Schematic illustration of anti-cancer signaling pathways of lidocaine and its derivatives in cancer cells. The dotted line represents the pathway is proven, but the mechanism is unknown. The figure is made by an online tool at BioRender.com (accessed on 14 June 2022).

Text mining of the figure suggests these Homo sapiens genes: GSK3B, BAX, CDH1, SLC7A11
